SBML model, repository KevinJChen/cellcollective: SKBR3 Breast Cell Line Short-term ErbB Network

Publication: PMID 24970389

Background Despite promising progress in targeted breast cancer therapy, drug resistance remains challenging. The monoclonal antibody drugs trastuzumab and pertuzumab as well as the small molecule inhibitor erlotinib were designed to prevent ErbB-2 and ErbB-1 receptor induced deregulated protein signalling, contributing to tumour progression. The oncogenic potential of ErbB receptors unfolds in case of overexpression or mutations. Dimerisation with other receptors allows to bypass pathway blockades. Our intention is to reconstruct the ErbB network to reveal resistance mechanisms. We used longitudinal proteomic data of ErbB receptors and downstream targets in the ErbB-2 amplified breast cancer cell lines BT474, SKBR3 and HCC1954 treated with erlotinib, trastuzumab or pertuzumab, alone or combined, up to 60 minutes and 30 hours, respectively. In a Boolean modelling approach, signalling networks were reconstructed based on these data in a cell line and time course specific manner, including prior literature knowledge. Finally, we simulated network response to inhibitor combinations to detect signalling nodes reflecting growth inhibition. Results The networks pointed to cell line specific activation patterns of the MAPK and PI3K pathway. In BT474, the PI3K signal route was favoured, while in SKBR3, novel edges highlighted MAPK signalling. In HCC1954, the inferred edges stimulated both pathways. For example, we uncovered feedback loops amplifying PI3K signalling, in line with the known trastuzumab resistance of this cell line. In the perturbation simulations on the short-term networks, we analysed ERK1/2, AKT and p70S6K. The results indicated a pathway specific drug response, driven by the type of growth factor stimulus. HCC1954 revealed an edgetic type of PIK3CA-mutation, contributing to trastuzumab inefficacy. Drug impact on the AKT and ERK1/2 signalling axes is mirrored by effects on RB and RPS6, relating to phenotypic events like cell growth or proliferation. Therefore, we additionally analysed RB and RPS6 in the long-term networks. Conclusions We derived protein interaction models for three breast cancer cell lines. Changes compared to the common reference network hint towards individual characteristics and potential drug resistance mechanisms. Simulation of perturbations were consistent with the experimental data, confirming our combined reverse and forward engineering approach as valuable for drug discovery and personalised medicine.

Compartments: extracellular; cytosol

Species
- HRG: symbol S_2; in extracellular; fixed
- pertuzumab: symbol S_10; in extracellular; fixed. Drug pertuzumab
- erlotinib: symbol S_12; in extracellular; fixed. Drug erlotinib
- EGF: symbol S_13; in extracellular; fixed. Epidermal growth factor UniProt ID: P01133 Gene Name: EGF Gene ID: 1950
- trastuzumab: symbol S_15; in extracellular; fixed. Drug trastuzumab
- PKCa: symbol S_1; in cytosol; initial 0; levels 0-1. Protein Kinase C, alpha UniProt ID: P17252
- ERBB2: symbol S_3; in cytosol; initial 0; levels 0-1. v-erb-b2 erythroblastic leukemia viral oncogene homolog 2, neuro/glioblastoma derived oncogene homolog (avian)
- PLCg: symbol S_4; in cytosol; initial 0; levels 0-1. PLCG1 = phospholipase C, gamma 1 UniProt ID: P19174
- MEK1_2: symbol S_5; in cytosol; initial 0; levels 0-1. MAP2K1 = mitogen-activated protein kinase kinase 1 UniProt ID: Q02750 Gene Name: MAP2K1 Gene ID: 5604 MAP2K2 = mitogen-activated protein kinase kinase 2
- p70S6K: symbol S_6; in cytosol; initial 0; levels 0-1. Ribosomal protein S6 kinase, 70kDa, polypeptide 1 UniProt ID: P23443
- PDK1: symbol S_7; in cytosol; initial 0; levels 0-1. PDK1 = pyruvate dehydrogenase kinase, isozyme 1 UniProt ID: O15530 Gene Name: PDK1
- mTOR: symbol S_8; in cytosol; initial 0; levels 0-1. Mammalian target of rapamycin UniProt ID: P42345 Gene Name: MTOR Gene ID: 2475
- ERBB3: symbol S_9; in cytosol; initial 0; levels 0-1. v-erb-b2 erythroblastic leukemia viral oncogene homolog 3 (avian) Receptor tyrosine-protein kinase erbB-3
- ERBB1: symbol S_11; in cytosol; initial 0; levels 0-1. Epidermal growth factor receptor
- ERK1_2: symbol S_14; in cytosol; initial 0; levels 0-1. Mitogen-activated protein kinase 3 (ERK1) UniProt ID: P27361 Gene Name: MAPK1 Gene ID: 55
- AKT: symbol S_16; in cytosol; initial 0; levels 0-1. v-akt murine thymoma viral oncogene homolog 1 [Homo sap

Logical rules
- PKCa: level 1 if S_1 = 1 or S_4 = 1; otherwise 0
   inputs: PLCg (activates), PKCa (activates)
   PKCa activates itself [1]. PLCg activates PKCa [1, 2].
- ERBB2: level 1 if S_3 = 1 and not (S_10 = 1 or S_15 = 1 or S_12 = 1); otherwise 0
   inputs: erlotinib (inhibits), trastuzumab (inhibits), ERBB2 (activates), pertuzumab (inhibits)
   ERBB2 positively self-regulates [1]. The drug erlotinib inhibits ErbB2 [1, 2, 3].
- PLCg: level 1 if S_3 = 1 or S_4 = 1 or S_9 = 1 or S_11 = 1; otherwise 0
   inputs: PLCg (activates), ERBB1 (activates), ERBB2 (activates), ERBB3 (activates)
   PLCgamma activates itself [1]. ERBB1 activates PLCg [1, 2, 3]. ERBB2 activa
- MEK1_2: level 1 if S_11 = 1 or S_9 = 1 or S_3 = 1 or S_5 = 1; otherwise 0
   inputs: ERBB1 (activates), MEK1_2 (activates), ERBB2 (activates), ERBB3 (activates)
   MEK1_2 positively regulates itself [1]. ERBB1 activates MEK1_2 [1, 2, 3, 4]. ERBB2 activates MEK1_2 [1, 3, 4]. ERBB3activates MEK1_2 [1, 3, 5].
- p70S6K: level 1 if S_16 = 1 or S_6 = 1 or S_8 = 1 or S_14 = 1; otherwise 0
   inputs: AKT (activates), p70S6K (activates), mTOR (activates), ERK1_2 (activates)
   p70S6K activates itself [1]. AKT activates p70S6K [1, 2]. ERK1_2 activates p70S6K [1, 3].
- PDK1: level 1 if S_7 = 1 or S_11 = 1 or S_3 = 1 or S_9 = 1; otherwise 0
   inputs: ERBB1 (activates), ERBB2 (activates), PDK1 (activates), ERBB3 (activates)
   PDK1 activates itself [1]. ERBB1 activates PDK1 [1, 2, 3, 4, 5]. ERBB2
- mTOR: level 1 if S_16 = 1 or S_8 = 1; otherwise 0
   inputs: AKT (activates), mTOR (activates)
   mTOR positively regulates itself [1]. AKT activates mtor [1, 2]
- ERBB3: level 1 if S_9 = 1 and not (S_10 = 1 or S_12 = 1) or S_2 = 1 and not (S_10 = 1 or S_12 = 1); otherwise 0
   inputs: erlotinib (inhibits), HRG (activates), pertuzumab (inhibits), ERBB3 (activates)
   ERBB3 positvely self-regulates [1]. HRG activates ERBB3 [1, 4]. The drug er
- ERBB1: level 1 if S_4 = 1 and not (S_12 = 1 or S_10 = 1) or S_13 = 1 and not (S_12 = 1 or S_10 = 1) or S_11 = 1 and not (S_12 = 1 or S_10 = 1); otherwise 0
   inputs: PLCg (activates), erlotinib (inhibits), ERBB1 (activates), pertuzumab (inhibits), EGF (activates)
   ERBB1 positively regulates itself [1]. EGF positively regulates ERBB1 [1, 2, 3, 4]. PLCg activates ERBB1 [1, 7].
- ERK1_2: level 1 if S_7 = 1 or S_14 = 1 or S_9 = 1 or S_5 = 1; otherwise 0
   inputs: MEK1_2 (activates), PDK1 (activates), ERBB3 (activates), ERK1_2 (activates)
   ERK1_2 activates itself [1]. ERBB3 activates ERK1_2 [1]. MEK1_2 activates ERK1_2 [1, 2].
- AKT: level 1 if S_16 = 1 or S_9 = 1 or S_7 = 1 or S_8 = 1; otherwise 0
   inputs: AKT (activates), mTOR (activates), PDK1 (activates), ERBB3 (activates)
   AKT activates itself [1].  mTOR activates AKT [1, 6]. PDK1 activates AKT [1